Possible Homo sapiens genes, matched automatically to the figure's text: MAVS, TBK1, IRF3, CGAS, CXCL10
Possible Mus musculus genes, matched automatically to the figure's text: Mavs, Tbk1, Irf3, Cgas, Cxcl10

Caption: Loss of cGAS-STING signaling in tumors impairs antitumor immunity and correlates with poor immunotherapy response. DNMT inhibition restores cGAS-STING pathway and concurrently activates the RIG-I/MDA5-MAVS signaling, synergistically enhancing immune infiltration and antitumor efficacy
Paper: DNMT inhibition epigenetically restores the cGAS-STING pathway and activates RIG-I/MDA5-MAVS to enhance antitumor immunity. Yao Tu, et al. Acta Pharmacol Sin. 2025 Aug 19;47(1). PMC12764874, F0
Pathway figure: Loss of cGAS-STING signaling in tumors impairs antitumor immunity and correlates with poor immunotherapy response
